Organism: Homo sapiens

Regulation collected from pathway and interaction resources:
BIRC6+RPS27A complex activates [this gene product] [SIGNOR; PMID 34199813]
BIRC6+UBA52 complex activates [this gene product] [SIGNOR; PMID 34199813]
BIRC6+UBB complex activates [this gene product] [SIGNOR; PMID 34199813]
BIRC6+UBC complex activates [this gene product] [SIGNOR; PMID 34199813]
RPS27A+UBE2A complex activates [this gene product] [SIGNOR; PMID 34199813]
RPS27A+UBE2B complex activates [this gene product] [SIGNOR; PMID 34199813]
RPS27A+UBE2C complex activates [this gene product] [SIGNOR; PMID 34199813]
RPS27A+UBE2D1 complex activates [this gene product] [SIGNOR; PMID 34199813]
RPS27A+UBE2D2 complex activates [this gene product] [SIGNOR; PMID 34199813]
RPS27A+UBE2D3 complex activates [this gene product] [SIGNOR; PMID 34199813]
RPS27A+UBE2D4 complex activates [this gene product] [SIGNOR; PMID 34199813]
RPS27A+UBE2E1 complex activates [this gene product] [SIGNOR; PMID 34199813]
RPS27A+UBE2E2 complex activates [this gene product] [SIGNOR; PMID 34199813]
RPS27A+UBE2E3 complex activates [this gene product] [SIGNOR; PMID 34199813]
RPS27A+UBE2G1 complex activates [this gene product] [SIGNOR; PMID 34199813]
RPS27A+UBE2G2 complex activates [this gene product] [SIGNOR; PMID 34199813]
RPS27A+UBE2H complex activates [this gene product] [SIGNOR; PMID 34199813]
RPS27A+UBE2I complex activates [this gene product] [SIGNOR; PMID 34199813]
RPS27A+UBE2J1 complex activates [this gene product] [SIGNOR; PMID 34199813]
RPS27A+UBE2J2 complex activates [this gene product] [SIGNOR; PMID 34199813]
RPS27A+UBE2K complex activates [this gene product] [SIGNOR; PMID 34199813]
RPS27A+UBE2L3 complex activates [this gene product] [SIGNOR; PMID 34199813]
RPS27A+UBE2L5 complex activates [this gene product] [SIGNOR; PMID 34199813]
RPS27A+UBE2L6 complex activates [this gene product] [SIGNOR; PMID 34199813]
RPS27A+UBE2M complex activates [this gene product] [SIGNOR; PMID 34199813]
RPS27A+UBE2N complex activates [this gene product] [SIGNOR; PMID 34199813]
RPS27A+UBE2NL complex activates [this gene product] [SIGNOR; PMID 34199813]
RPS27A+UBE2Q1 complex activates [this gene product] [SIGNOR; PMID 34199813]
RPS27A+UBE2Q2 complex activates [this gene product] [SIGNOR; PMID 34199813]
RPS27A+UBE2R2 complex activates [this gene product] [SIGNOR; PMID 34199813]
RPS27A+UBE2S complex activates [this gene product] [SIGNOR; PMID 34199813]
RPS27A+UBE2T complex activates [this gene product] [SIGNOR; PMID 34199813]
RPS27A+UBE2U complex activates [this gene product] [SIGNOR; PMID 34199813]
RPS27A+UBE2V1 complex activates [this gene product] [SIGNOR; PMID 34199813]
RPS27A+UBE2V2 complex activates [this gene product] [SIGNOR; PMID 34199813]
RPS27A+UBE2W complex activates [this gene product] [SIGNOR; PMID 34199813]
RPS27A+UBE2Z complex activates [this gene product] [SIGNOR; PMID 34199813]
UBA52+UBE2A complex activates [this gene product] [SIGNOR; PMID 34199813]
UBA52+UBE2B complex activates [this gene product] [SIGNOR; PMID 34199813]
UBA52+UBE2C complex activates [this gene product] [SIGNOR; PMID 34199813]
UBA52+UBE2D1 complex activates [this gene product] [SIGNOR; PMID 34199813]
UBA52+UBE2D2 complex activates [this gene product] [SIGNOR; PMID 34199813]
UBA52+UBE2D3 complex activates [this gene product] [SIGNOR; PMID 34199813]
UBA52+UBE2D4 complex activates [this gene product] [SIGNOR; PMID 34199813]
UBA52+UBE2E1 complex activates [this gene product] [SIGNOR; PMID 34199813]
UBA52+UBE2E2 complex activates [this gene product] [SIGNOR; PMID 34199813]
UBA52+UBE2E3 complex activates [this gene product] [SIGNOR; PMID 34199813]
UBA52+UBE2G1 complex activates [this gene product] [SIGNOR; PMID 34199813]
UBA52+UBE2G2 complex activates [this gene product] [SIGNOR; PMID 34199813]
UBA52+UBE2H complex activates [this gene product] [SIGNOR; PMID 34199813]
UBA52+UBE2I complex activates [this gene product] [SIGNOR; PMID 34199813]
UBA52+UBE2J1 complex activates [this gene product] [SIGNOR; PMID 34199813]
UBA52+UBE2J2 complex activates [this gene product] [SIGNOR; PMID 34199813]
UBA52+UBE2K complex activates [this gene product] [SIGNOR; PMID 34199813]
UBA52+UBE2L3 complex activates [this gene product] [SIGNOR; PMID 34199813]
UBA52+UBE2L5 complex activates [this gene product] [SIGNOR; PMID 34199813]
UBA52+UBE2L6 complex activates [this gene product] [SIGNOR; PMID 34199813]
UBA52+UBE2M complex activates [this gene product] [SIGNOR; PMID 34199813]
UBA52+UBE2N complex activates [this gene product] [SIGNOR; PMID 34199813]
UBA52+UBE2NL complex activates [this gene product] [SIGNOR; PMID 34199813]
UBA52+UBE2Q1 complex activates [this gene product] [SIGNOR; PMID 34199813]
UBA52+UBE2Q2 complex activates [this gene product] [SIGNOR; PMID 34199813]
UBA52+UBE2R2 complex activates [this gene product] [SIGNOR; PMID 34199813]
UBA52+UBE2S complex activates [this gene product] [SIGNOR; PMID 34199813]
UBA52+UBE2T complex activates [this gene product] [SIGNOR; PMID 34199813]
UBA52+UBE2U complex activates [this gene product] [SIGNOR; PMID 34199813]
UBA52+UBE2V1 complex activates [this gene product] [SIGNOR; PMID 34199813]
UBA52+UBE2V2 complex activates [this gene product] [SIGNOR; PMID 34199813]
UBA52+UBE2W complex activates [this gene product] [SIGNOR; PMID 34199813]
UBA52+UBE2Z complex activates [this gene product] [SIGNOR; PMID 34199813]
UBB+UBE2A complex activates [this gene product] [SIGNOR; PMID 34199813]
UBB+UBE2B complex activates [this gene product] [SIGNOR; PMID 34199813]
UBB+UBE2C complex activates [this gene product] [SIGNOR; PMID 34199813]
UBB+UBE2D1 complex activates [this gene product] [SIGNOR; PMID 34199813]
UBB+UBE2D2 complex activates [this gene product] [SIGNOR; PMID 34199813]
UBB+UBE2D3 complex activates [this gene product] [SIGNOR; PMID 34199813]
UBB+UBE2D4 complex activates [this gene product] [SIGNOR; PMID 34199813]
UBB+UBE2E1 complex activates [this gene product] [SIGNOR; PMID 34199813]
UBB+UBE2E2 complex activates [this gene product] [SIGNOR; PMID 34199813]
UBB+UBE2E3 complex activates [this gene product] [SIGNOR; PMID 34199813]
UBB+UBE2G1 complex activates [this gene product] [SIGNOR; PMID 34199813]
UBB+UBE2G2 complex activates [this gene product] [SIGNOR; PMID 34199813]
UBB+UBE2H complex activates [this gene product] [SIGNOR; PMID 34199813]
UBB+UBE2I complex activates [this gene product] [SIGNOR; PMID 34199813]
UBB+UBE2J1 complex activates [this gene product] [SIGNOR; PMID 34199813]
UBB+UBE2J2 complex activates [this gene product] [SIGNOR; PMID 34199813]
UBB+UBE2K complex activates [this gene product] [SIGNOR; PMID 34199813]
UBB+UBE2L3 complex activates [this gene product] [SIGNOR; PMID 34199813]
UBB+UBE2L5 complex activates [this gene product] [SIGNOR; PMID 34199813]
UBB+UBE2L6 complex activates [this gene product] [SIGNOR; PMID 34199813]
UBB+UBE2M complex activates [this gene product] [SIGNOR; PMID 34199813]
UBB+UBE2N complex activates [this gene product] [SIGNOR; PMID 34199813]
UBB+UBE2NL complex activates [this gene product] [SIGNOR; PMID 34199813]
UBB+UBE2Q1 complex activates [this gene product] [SIGNOR; PMID 34199813]
UBB+UBE2Q2 complex activates [this gene product] [SIGNOR; PMID 34199813]
UBB+UBE2R2 complex activates [this gene product] [SIGNOR; PMID 34199813]
UBB+UBE2S complex activates [this gene product] [SIGNOR; PMID 34199813]
UBB+UBE2T complex activates [this gene product] [SIGNOR; PMID 34199813]
UBB+UBE2U complex activates [this gene product] [SIGNOR; PMID 34199813]
UBB+UBE2V1 complex activates [this gene product] [SIGNOR; PMID 34199813]
UBB+UBE2V2 complex activates [this gene product] [SIGNOR; PMID 34199813]
UBB+UBE2W complex activates [this gene product] [SIGNOR; PMID 34199813]
UBB+UBE2Z complex activates [this gene product] [SIGNOR; PMID 34199813]
UBC+UBE2A complex activates [this gene product] [SIGNOR; PMID 34199813]
UBC+UBE2B complex activates [this gene product] [SIGNOR; PMID 34199813]
UBC+UBE2C complex activates [this gene product] [SIGNOR; PMID 34199813]
UBC+UBE2D1 complex activates [this gene product] [SIGNOR; PMID 34199813]
UBC+UBE2D2 complex activates [this gene product] [SIGNOR; PMID 34199813]
UBC+UBE2D3 complex activates [this gene product] [SIGNOR; PMID 34199813]
UBC+UBE2D4 complex activates [this gene product] [SIGNOR; PMID 34199813]
UBC+UBE2E1 complex activates [this gene product] [SIGNOR; PMID 34199813]
UBC+UBE2E2 complex activates [this gene product] [SIGNOR; PMID 34199813]
UBC+UBE2E3 complex activates [this gene product] [SIGNOR; PMID 34199813]
UBC+UBE2G1 complex activates [this gene product] [SIGNOR; PMID 34199813]
UBC+UBE2G2 complex activates [this gene product] [SIGNOR; PMID 34199813]
UBC+UBE2H complex activates [this gene product] [SIGNOR; PMID 34199813]
UBC+UBE2I complex activates [this gene product] [SIGNOR; PMID 34199813]
UBC+UBE2J1 complex activates [this gene product] [SIGNOR; PMID 34199813]
UBC+UBE2J2 complex activates [this gene product] [SIGNOR; PMID 34199813]
UBC+UBE2K complex activates [this gene product] [SIGNOR; PMID 34199813]
UBC+UBE2L3 complex activates [this gene product] [SIGNOR; PMID 34199813]
UBC+UBE2L5 complex activates [this gene product] [SIGNOR; PMID 34199813]
UBC+UBE2L6 complex activates [this gene product] [SIGNOR; PMID 34199813]
UBC+UBE2M complex activates [this gene product] [SIGNOR; PMID 34199813]
UBC+UBE2N complex activates [this gene product] [SIGNOR; PMID 34199813]
UBC+UBE2NL complex activates [this gene product] [SIGNOR; PMID 34199813]
UBC+UBE2Q1 complex activates [this gene product] [SIGNOR; PMID 34199813]
UBC+UBE2Q2 complex activates [this gene product] [SIGNOR; PMID 34199813]
UBC+UBE2R2 complex activates [this gene product] [SIGNOR; PMID 34199813]
UBC+UBE2S complex activates [this gene product] [SIGNOR; PMID 34199813]
UBC+UBE2T complex activates [this gene product] [SIGNOR; PMID 34199813]
UBC+UBE2U complex activates [this gene product] [SIGNOR; PMID 34199813]
UBC+UBE2V1 complex activates [this gene product] [SIGNOR; PMID 34199813]
UBC+UBE2V2 complex activates [this gene product] [SIGNOR; PMID 34199813]
UBC+UBE2W complex activates [this gene product] [SIGNOR; PMID 34199813]
UBC+UBE2Z complex activates [this gene product] [SIGNOR; PMID 34199813]
Binding partners, no direction known: [this gene product] [HINT, Lit-BM-17; PMID 16364311]

Intercellular roles and location: intracellular

Target: RFPL4A
Identifier: A6NLU0
Protein name: Ret finger protein-like 4A